MNXR202647: reaction in the MetaNetX namespace

Reaction: CMP + alpha-Neu5Ac-(2->8)-alpha-Neu5Ac-(2->3)-beta-D-Gal-(1->4)-6S-D-GlcNAc + H(+) = CMP-N-acetyl-beta-neuraminate + alpha-Neu5Ac-(2->3)-beta-D-Gal-(1->4)-6S-D-GlcNAc
Mass and charge balanced.
Compounds:
- CMP (MNXM1103302; chebi:60377), C9H12N3O8P, charge -2, SMILES NC1=NC(=O)N([C@@H]2O[C@H](COP(=O)([O-])[O-])[C@@H](O)[C@H]2O)C=C1
- alpha-Neu5Ac-(2->8)-alpha-Neu5Ac-(2->3)-beta-D-Gal-(1->4)-6S-D-GlcNAc (MNXM1379828; chebi:197339), C36H56N3O30S, charge -3, SMILES CC(=O)N[C@H]1[C@H]([C@H](O)[C@H](O)CO)O[C@@](O[C@H](CO)[C@@H](O)[C@@H]2O[C@@](O[C@@H]3[C@H](O)[C@@H](O)[C@H](O[C@H]4[C@H](O)[C@@H](NC(C)=O)C(O)O[C@@H]4COS(=O)(=O)[O-])O[C@@H]3CO)(C(=O)[O-])C[C@H](O)[C@H]2NC(C)=O)(C(=O)[O-])C[C@@H]1O
- H(+) (MNXM1; mnx:PROTON), H, charge 1, SMILES [H+]
- CMP-N-acetyl-beta-neuraminate (MNXM1103953; chebi:57812), C20H29N4O16P, charge -2, SMILES CC(=O)N[C@H]1[C@H]([C@H](O)[C@H](O)CO)O[C@](OP(=O)([O-])OC[C@H]2O[C@@H](N3C=CC(N)=NC3=O)[C@H](O)[C@@H]2O)(C(=O)[O-])C[C@@H]1O
- alpha-Neu5Ac-(2->3)-beta-D-Gal-(1->4)-6S-D-GlcNAc (MNXM1379829; chebi:197340), C25H40N2O22S, charge -2, SMILES CC(=O)N[C@H]1[C@H]([C@H](O)[C@H](O)CO)O[C@@](O[C@@H]2[C@H](O)[C@@H](O)[C@H](O[C@H]3[C@H](O)[C@@H](NC(C)=O)C(O)O[C@@H]3COS(=O)(=O)[O-])O[C@@H]2CO)(C(=O)[O-])C[C@@H]1O

The same reaction in each source database:
- Rhea 77391: alpha-Neu5Ac-(2->3)-beta-D-Gal-(1->4)-6S-D-GlcNAc + CMP-N-acetyl-beta-neuraminate = alpha-Neu5Ac-(2->8)-alpha-Neu5Ac-(2->3)-beta-D-Gal-(1->4)-6S-D-GlcNAc + CMP + H(+)
